Pathway figure: Surface molecules and cargo composition of CAR-NK cell-derived exosomes
Paper: From CAR-T Cells to Exosome-Based Immunotherapy: Exploring the Frontiers of Cell-Free Targeted Cancer Therapeutics. Alexandru Tîrziu, et al. Cells. 2026 Jan;15(1). PMC12785333, F5
Text mining of the figure suggests these Homo sapiens genes: TNF, IFNG, MIR186, ATM, ATR, MTOR, CDK6, CD63, CD9, CD81

Caption: Surface molecules and cargo composition of CAR-NK cell-derived exosomes. The exosomal surface contains the chimeric antigen receptor (CAR) involved in tumor antigen recognition, along with activating receptors such as NKG2D and CD56, and pro-apoptotic ligands, TNF-related apoptosis-inducing ligand (TRAIL), and Fas ligand (FasL), which contribute to immune effector functions. Major histocompatibility complex class I (MHC I) and tetraspanins (CD9, CD63, CD81) are also expressed, common to exosome membranes and important for antigen presentation and cargo sorting. The internal cargo includes cytotoxic proteins granzyme A/B and perforins alongside immune cytokines TNF-α and IFN-γ, mediators of inflammation and tumor cell killing. The exosomes carry microRNAs (miRNAs) such as let-7b-5p, miR-146a-5p, miR-10b-5p, miR-92a-3p, and miR-99a-5p, which regulate multiple signaling pathways by downregulating ATM/ATR, Akt/mTOR, and JAK/STAT pathways, leading to cell cycle arrest via CDK6 inhibition. Additionally, miR-186 enhances NKG2D and DNAM1 signaling, boosting NK activation. Therapeutic cargo loading of chemotherapeutics was previously explored, using paclitaxel, sorafenib, cisplatin, and doxorubicin, alongside miRNAs let-7a and miR-30 [229,246,248,249,250,251]
